chemotaxis inhibitory protein
KEGG ortholog K14202
Symbol: chp, chips

Pathways:
* Staphylococcus aureus infection (map05150)

References:
* de Haas CJ et al. Chemotaxis inhibitory protein of Staphylococcus aureus, a bacterial antiinflammatory agent. J Exp Med 199:687-95 (2004) doi:10.1084/jem.20031636
